Organism: Homo sapiens

Regulation collected from pathway and interaction resources:
GAD1+SLC32A1 complex acts on [this complex] [CellChatDB, CellPhoneDB; PMID 23038269, 34417930]
GAD1+SLC6A1 complex acts on [this complex] [CellChatDB, CellPhoneDB; PMID 23038269, 34417930]
GAD1+SLC6A11 complex acts on [this complex] [CellChatDB, CellPhoneDB; PMID 23038269, 34417930]
GAD1+SLC6A12 complex acts on [this complex] [CellChatDB, CellPhoneDB; PMID 23038269, 34417930]
GAD1+SLC6A13 complex acts on [this complex] [CellChatDB, CellPhoneDB; PMID 23038269, 34417930]
GAD1+SLC6A6 complex acts on [this complex] [CellChatDB, CellPhoneDB; PMID 23038269, 34417930]
GAD1+SLC6A8 complex acts on [this complex] [CellChatDB, CellPhoneDB; PMID 23038269, 34417930]
GAD2+SLC32A1 complex acts on [this complex] [CellChatDB, CellPhoneDB; PMID 23038269, 34417930]
GAD2+SLC6A1 complex acts on [this complex] [CellChatDB, CellPhoneDB; PMID 23038269, 34417930]
GAD2+SLC6A11 complex acts on [this complex] [CellChatDB, CellPhoneDB; PMID 23038269, 34417930]
GAD2+SLC6A12 complex acts on [this complex] [CellChatDB, CellPhoneDB; PMID 23038269, 34417930]
GAD2+SLC6A13 complex acts on [this complex] [CellChatDB, CellPhoneDB; PMID 23038269, 34417930]
GAD2+SLC6A6 complex acts on [this complex] [CellChatDB, CellPhoneDB; PMID 23038269, 34417930]
GAD2+SLC6A8 complex acts on [this complex] [CellChatDB, CellPhoneDB; PMID 23038269, 34417930]

Intercellular roles and location: cell surface, ion channel, plasma membrane, receptor, transmembrane, transporter

Target: GABRA1+GABRB2+GABRD
Identifier: complex of O14764_P14867_P47870